Complex: Grk2-Pik3cg complex
Organism: Mus musculus
Source: CORUM 5.0

Subunits:
1. Grk2
2. Pik3cg